Lobar Pneumonia
Organism: Homo sapiens
Source: DisGeNet, disease

Members (52):
ABCF1, AGT, AHR, CASP1, CCL11, CCL17, CCL19, CCL2, CCL20, CCL24, CCL4, CCL7, CCL8, CCR1, CCR2, CCR6, CCR9, CD40LG, CSF2, CX3CL1, CXCL1, CXCL5, CXCL9, CXCR2, CXCR3, HMOX1, IFNG, IL13, IL17A, IL18, IL1B, IL1R1, IL1R2, IL2RB, IL33, IL4, IL5RA, IL6, IL6ST, ITGB2, MYD88, MYLK, PARP1, PF4, POMC, SIRT1, SPP1, TGFB1, TLR4, TNF
TNFRSF1A, TNFRSF1B